sphingolipid biosynthesis (plants)

Source: MetaCyc pathway diagram

Processes:
1. palmitoyl-CoA + ser + H+ => coenzyme A + CO2 + 3-dehydrosphinganine
   catalysed by: serine palmitoyltransferase IIA (SPTLC3, SPTLC1, serine palmitoyltransferase small subunit A); serine palmitoyltransferase (serine palmitoyltransferase subunit LCB1, serine palmitoyltransferase subunit LCB2); serine palmitoyltransferase (YDR062W, YMR296C); serine palmitoyltransferase IA (SPTLC2, SPTLC1, serine palmitoyltransferase small subunit A); serine palmitoyltransferase (needs or is activated by PLP) (inhibited by 3-chloro-L-alanine, L-cycloserine)
2. 3-dehydrosphinganine + H+ + NADPH => NADP+ + D-erythro-sphinganine
   catalysed by: FVT-1 [extracellular region]; YBR265W; 3-ketosphinganine reductase; 3-ketodihydrosphinganine reductase [endoplasmic reticulum membrane]
3. an acyl-CoA + D-erythro-sphinganine => H+ + a dihydroceramide + coenzyme A
   catalysed by: ceramide synthase; sphinganine N-acyltransferase; UOG-1
4. O2 + 2 H+ + 2 a ferrocytochrome b5 + a dihydroceramide => a phytoceramide + 2 a ferricytochrome b5 + H2O
   catalysed by: YDR297W; sphingolipid C4-hydroxylase
5. a phytoceramide + O2 + 2 H+ + 2 a ferrocytochrome b5 => 2 H2O + an (8E)-4-hydroxysphing-8-enine ceramide + 2 a ferricytochrome b5
   catalysed by: sphingolipid 8-desaturase; AT3G61580 [endoplasmic reticulum membrane]
6. a sterol 3-glucoside + a dihydroceramide => a sterol + a β-D-glucosyl-N-acylsphinganine
   catalysed by: glucosylceramide synthase (sterylglucoside-dependent)
7. UDP-α-D-glucose + a dihydroceramide => UDP + a β-D-glucosyl-N-acylsphinganine + H+
   catalysed by: glucosylceramide synthase [endoplasmic reticulum]
8. 2 a ferrocytochrome b5 + O2 + a β-D-glucosyl-N-acylsphinganine + 2 H+ => 2 H2O + a β-D-glucosyl-N-acylsphingosine + 2 a ferricytochrome b5
   catalysed by: sphingolipid 4-desaturase 1 [endoplasmic reticulum]; sphingolipid 4-desaturase
9. a 1-phosphatidyl-1D-myo-inositol + a dihydroceramide => an inositolphosphodihydroceramide + a 1,2-diacyl-sn-glycerol
   catalysed by: inositolphosphorylceramide synthase [Golgi apparatus] (inhibited by Mn2+ [Golgi apparatus], rustmicin [Golgi apparatus], aureobasidin A [Golgi apparatus]); inositolphosphorylceramide synthase
10. a dihydroceramide + ATP => ADP + H+ + a dihydroceramide 1-phosphate
   catalysed by: ceramide kinase (needs or is activated by Ca2+)
11. 2 H+ + 2 a ferrocytochrome b5 + a dihydroceramide + O2 => 2 a ferricytochrome b5 + a (2'R)-2'-hydroxydihydroceramide + H2O
   catalysed by: sphingolipid very long chain fatty acid α-hydroxylase
12. O2 + D-erythro-sphinganine + 2 H+ + 2 a ferrocytochrome b5 => phytosphingosine + 2 a ferricytochrome b5 + H2O
   catalysed by: AT1G14290; sphinganine 4-hydroxylase [endoplasmic reticulum membrane]; YDR297W; AT1G69640
13. ATP + D-erythro-sphinganine => ADP + H+ + sphinganine 1-phosphate
   catalysed by: YOR171C [endoplasmic reticulum membrane]; YLR260W; At4G21540

Identifier: PWY-5129
